smc1al (ZFIN:ZDB-GENE-040426-57)
Organism: Danio rerio
Type: Gene Ontology causal activity model

Annotated activities:
- smc1al acts causally upstream of or within embryonic viscerocranium morphogenesis [PMID 25378554]